alpha-methylserotonin
Cavia porcellus, Comparative Toxicogenomics Database, MeSH C042390

Effects on cell and tissue processes:
- alpha-methylserotonin results in increased negative regulation of colon smooth muscle contraction, in Colon (PMID 7556392)
